Myo-inositol biosynthesis in Nicotiana tabacum (Common tobacco)

Class: Polyol metabolism

Sub-pathway: myo-inositol from D-glucose 6-phosphate
Step 1 of 2: Inositol-3-phosphate synthase, UniProt Q9LW96, EC 5.5.1.4
  D-glucose 6-phosphate = 1D-myo-inositol 3-phosphate [RHEA:10716]
  Cofactors: NAD(+)
  Location: Cytoplasm, cytosol. Nucleus
